Receptor: Sema7a
Organism: Mus musculus
Protein name: Semaphorin-7A

Ligands in cell-cell communication lists:
1. Plxnc1 (Plexin-C1): listed by Baccin 2020; most lists have ligand and receptor the other way round; membrane ligand; curators' verdict: correct; PMID 29743476